Automatic matches of the figure's words to Homo sapiens gene names (unchecked): RELB, REL, NFKB2, GRK5, RELA, NMUR1, NFKB1, NFKBIA

Caption: Potential mechanisms of interaction involving GRK5 and NFκB pathway. A: NFκB-IκBα complex can shuttle between cytoplasm and nucleus. Alternatively, IκBα can be phosphorylated by IκBα-kinase leading to its degradation. Free NFκB can then enter the nucleus and activate transcription. GRK5 RH domain can bind to IκBα COOH terminus. Upregulation of GRK5 leads to the increase of nuclear IκBα, which can in turn inhibit NFκB and NFκB-driven transcription. B: alternatively, upregulation of GRK5 has been proposed to upregulate NFκB proteins (p50 and p65). This upregulation in NFκB would lead to its translocation to the nucleus and activation of gene transcription. In addition, NFκB can also activate the transcription of GRK5.
Paper: The Evolving Impact of G Protein-Coupled Receptor Kinases in Cardiac Health and Disease. Priscila Y. Sato, et al. Physiol Rev. 2015 Apr;95(2):377-404. PMC4551214, F5
Pathway figure: Potential mechanisms of interaction involving GRK5 and NFKB pathway
